Data on one enzyme class from the literature (BRENDA)
Substrates and products in Moorella thermoacetica: 5-methyltetrahydrofolate + 2 benzyl viologen <=> 5,10-methylenetetrahydrofolate + 2 reduced benzyl viologen + 2 H+ [Mock 2014]; 5-methyltetrahydrofolate + 2 benzyl viologen <=> DSM 521 5,10-methylenetetrahydrofolate + 2 reduced benzyl viologen + 2 H+ [Mock 2014]; the enzyme catalyzes reduction of methylenetetrahydrofolate with reduced benzyl viologen but not with NAD(P)H in either the absence or presence of oxidized ferredoxin. The enzyme also catalyzes the reversible reduction of benzyl viologen with NADH (diaphorase activity) at 48 U/mg; products: (not stated) [Mock 2014]; the enzyme catalyzes reduction of methylenetetrahydrofolate with reduced benzyl viologen but not with NAD(P)H in either the absence or presence of oxidized ferredoxin. The enzyme also catalyzes the reversible reduction of benzyl viologen with NADH (diaphorase activity) at 48 U/mg; products: DSM 521 [Mock 2014]
Cofactors in Moorella thermoacetica: FAD the enzyme contains 3.1 nmol FAD per mg of enzyme protein. In the absence of FAD, the enzyme is still active, the purified recombinant MetF contains FMN rather than FAD [Mock 2014]; FMN the enzyme contains 3.4 nmol FAD per mg of enzyme protein, the purified recombinant MetF contains FMN rather than FAD [Mock 2014]; The enzyme complex does not catalyze the reduction of methylene-H4F with NADH or NADPH. The enzyme complex subunit HdrA contains iron-sulfur clusters and 2 FADs and catalyzes the reduction of benzyl viologen with NADH. But the physiological electron donor for methylenetetrahydrofolate reduction in Moorella thermoacetica is NADH, and the exergonic reduction of methylenetetrahydrofolate with NADH is coupled via flavin-based electron bifurcation with the endergonic reduction of an yet unknown electron acceptor Moorella thermoacetica [Mock 2014]
Metals and ions in Moorella thermoacetica: Fe2+ the enzyme contains 110 nmol FAD per mg of enzyme protein [Mock 2014]
Activators (+) in Moorella thermoacetica: MetV the enzyme complex subunit MetV, an iron-sulfur zinc protein, is required by MetF for full activity, and activates the enzyme 70fold with benzyl viologen [Mock 2014]
Inhibitors (-) in Moorella thermoacetica: the reduction of benzyl viologen with NADH is competitively inhibited by NADP+ [Mock 2014]
Function in Moorella thermoacetica: metabolism the enzyme is involved in the Wood-Ljungdahl pathway [Mock 2014]
Localisation in Moorella thermoacetica: cytosol [Mock 2014]
Source tissue in Moorella thermoacetica: optimum growth temperature of Moorella thermoacetica is 55°C Moorella thermoacetica [Mock 2014]
Subunits in Moorella thermoacetica: heterohexamer [Mock 2014]
Molecular weight in Moorella thermoacetica: 32000 about, hexaheteromeric complex including MetF [Mock 2014]
Temperature optimum in Moorella thermoacetica: 55 [Mock 2014]
Cloning in Moorella thermoacetica: gene metF, which is part of a transcription unit also containing the genes hdrCBA, mvhD, and metV, genetic structure, recombinant expression of Strep-tagged enzyme MetF in Escherichia coli strain C41(DE3) harboring pCodonPlus and pRKISC, the recombinant MetF contains FMN rather than FAD [Mock 2014]
Purification in Moorella thermoacetica: native enzyme aerobically 40fold by ultracentrifugation, anion exchange chromatography, gel filtration, ultrafiltration, hydroxyapatite chromatography, followed by again ultrafiltration and gel filtration, enzyme MetF copurifies with the other five proteins encoded in the unit in a hexaheteromeric complex with an apparent molecular mass in the 320-kDa range. Recombinant Strep-tagged enzyme MetF anaerobically from Escherichia coli strain C41(DE3) by avidine affinity chromatography and ultrafiltration [Mock 2014]
KM (mM) in Moorella thermoacetica: 0.1 benzyl viologen pH 7.5, 45°C, recombinant enzyme, with 5-methyltetrahydrofolate [Mock 2014]; 1.8 5-methyltetrahydrofolate pH 7.5, 45°C, recombinant enzyme, with benzyl viologen [Mock 2014]
Specific activity (µmol/min/mg) in Moorella thermoacetica: 16 purified enzyme, substrate 5-methyltetrahydrofolate, pH 7.5, 45°C [Mock 2014]
Temperature Range [°C] in Moorella thermoacetica: 45 55 at 55°C the activity is twice as high as at 45°C [Mock 2014]
pH Optimum in Moorella thermoacetica: 7.5 assay at [Mock 2014]
Substrates and products in Clostridium formicaceticum: 5,10-methylenetetrahydrofolate + FADH2 -> 5,10-methylenetetrahydrofolate + FAD [Clark 1984]; 5,10-methylenetetrahydrofolate + reduced ferredoxin -> 5-methyltetrahydrofolate + ferredoxin [Clark 1984]; 5-methyltetrahydrofolate + benzyl viologen -> 5,10-methylenetetrahydrofolate + reduced benzyl viologen [Clark 1984]; 5-methyltetrahydrofolate + benzyl viologen -> 5,10-methylenetetrahydrofolate + reduced benzyl viologen (11% of the activity with methylene blue) [Clark 1984]; 5-methyltetrahydrofolate + FAD -> 5,10-methylenetetrahydrofolate + FADH2 (11% of the activity with methylene blue) [Clark 1984]; 5-methyltetrahydrofolate + menadione -> 5,10-methylenetetrahydrofolate + reduced menadiol (25% of the activity with methylene blue) [Clark 1984]; 5-methyltetrahydrofolate + rubredoxin -> 5,10-methylenetetrahydrofolate + reduced rubredoxin (11% of the activity with methylene blue) [Clark 1984]; no activity with pyridine nucleotides [Clark 1984]
Cofactors in Clostridium formicaceticum: FAD (contains 1.7 FAD per 237000 Da enzyme) [Clark 1984]
Metals and ions in Clostridium formicaceticum: Iron (iron-sulfur protein, contains 15.2 iron and 19.5 acid labile sulfide per 237000 Da enzyme) [Clark 1984]; Zinc (enzyme contains 2.3 zinc per 237000 Da enzyme) [Clark 1984]
KM in Clostridium formicaceticum: 0.01 mM for 5-methyltetrahydrofolate [Clark 1984]; 11.1 mM for benzyl viologen [Clark 1984]
Specific activity in Clostridium formicaceticum: 139 µmol/min/mg [Clark 1984]
Subunits in Clostridium formicaceticum: octamer (alpha4beta4, 4 * 26000 + 4 * 35000, SDS-PAGE) [Clark 1984]
Molecular weight in Clostridium formicaceticum: 26000 Da (alpha4beta4, 4 * 26000 + 4 * 35000, SDS-PAGE) [Clark 1984]; 35000 Da (alpha4beta4, 4 * 26000 + 4 * 35000, SDS-PAGE) [Clark 1984]; 237000 Da (gel filtration) [Clark 1984]
pH optimum in Clostridium formicaceticum: 7.8-8 [Clark 1984]
pH stability in Clostridium formicaceticum: 7.1-7.6 (the enzyme is more stable in Tris/HCl than in triethanolamine/HCl or phosphate buffer) [Clark 1984]
Storage in Clostridium formicaceticum: 10°C, pH 7.4, 50 mM Tris/HCl containing 20% glycerol and 2 mM dithionite in an anaerobic chamber [Clark 1984]
Oxidation stability in Clostridium formicaceticum: the enzyme loses 50% of the activity within 2 h in aerobic buffer (0.1 M Tris/HCl buffer, pH 7.4) with or without a reducing agent and in anaerobic buffer without a reducing agent [Clark 1984]
Substrates and products in Clostridium ljungdahlii: 5-methyltetrahydrofolate + 2 oxidized ferredoxin <=> 5,10-methylenetetrahydrofolate + 2 reduced ferredoxin + 2 H+ [Oeppinger 2021]; reduced ferredoxin cannot be the physiological electron donor in vivo, since growth by acetogenesis from H2 + CO2 has a negative ATP yield. Reduced methyl viologen is used as electron donor for following the MVred:methylene-THF oxidoreductase activity during the purification procedure. With ethanol as product and Fdred as electron donor for the MetVF-type MTHFR, the ATP yield becomes slightly positive (0.14 ATP/ethanol). But since only minor amounts of ethanol are produced, this does not result in an overall positive ATP yield [Oeppinger 2021]
Cofactors in Clostridium ljungdahlii: Ferredoxin (the dimer consisting of two of MetVF heterodimers contains 1.87 mol FMN per mol dimeric heterodimer. Reduced ferredoxin cannot be the physiological electron donor in vivo, since growth by acetogenesis from H2 + CO2 has a negative ATP yield) [Oeppinger 2021]; NADH and NADPH are not used as electron donor. MTHFR is able to use artificial electron donors for the reduction of methylene-THF [Oeppinger 2021]
Metals and ions in Clostridium ljungdahlii: Fe2+ (the dimer consisting of two of MetVF heterodimers has 14.9 mol iron per mol enzyme) [Oeppinger 2021]; the dimer consisting of two of MetVF heterodimers has 16.2 mol acid-labile sulfur per mol enzyme [Oeppinger 2021]
Specific activity in Clostridium ljungdahlii: 156.1 µmol/min/mg (purified native enzyme, pH 7.0, 37°C) [Oeppinger 2021]
Function in Clostridium ljungdahlii: metabolism (type I- and III-MTHFRs are neither involved directly (as terminal electron acceptor) nor indirectly (by producing the fuel for the respiratory enzymes, reduced ferredoxin, by electron bifurcation) in energy conservation. Type IV-MTHFR may be coupled to energy conservation, either directly or indirectly. Modeling of cofactor dependence of enzyme MTHFR, detailed overview) [Oeppinger 2021]
Localisation in Clostridium ljungdahlii: cytoplasm [Oeppinger 2021]
Subunits in Clostridium ljungdahlii: tetramer ((1 * 23000, MetV + 1 * 33000, MetF)2, SDS-PAGE, a dimer consisting of two of MetVF heterodimers) [Oeppinger 2021]
Molecular weight in Clostridium ljungdahlii: 106000 Da (gel filtration) [Oeppinger 2021]
pH optimum in Clostridium ljungdahlii: 7 (assay at) [Oeppinger 2021]
Temperature optimum in Clostridium ljungdahlii: 37 °C (assay at) [Oeppinger 2021]
pH stability in Clostridium ljungdahlii: 5-9 (enzyme MTHFR shows maximal activity at pH 7.0 and is significantly less active with only 2% activity left at pH 5.0 and 6% activity left at pH 9.0) [Oeppinger 2021]
Thermal stability in Clostridium ljungdahlii: 37-80 °C (enzyme activity is relatively stable between 37°C and 50°C but decreases to 56% at 20°C and 23% at 80°C) [Oeppinger 2021]
Purification in Clostridium ljungdahlii: native enzyme 57.6fold from cytoplasm by anion exchange chromatography, hydrophobic interaction chromatography, ultrafiltration, and gel filtration, to homogeneity [Oeppinger 2021]

Enzyme: EC 1.5.7.1: methylenetetrahydrofolate reductase (ferredoxin).
Synonyms: 5,10-methylenetetrahydrofolate reductase
BRENDA pathways: reductive acetyl coenzyme A pathway
KEGG pathways: One carbon pool by folate
MetaCyc pathways: folate transformations I; reductive acetyl coenzyme A pathway I (homoacetogenic bacteria)
Protein in Moorella thermoacetica: DSM 521 [Mock 2014]
Names used in Moorella thermoacetica: metF [Mock 2014]; methylene-H4F reductase [Mock 2014]; methylenetetrahydrofolate reductase [Mock 2014]
Protein in Clostridium formicaceticum: studied in [Clark 1984]
Names used in Clostridium formicaceticum: 5,10-methylenetetrahydrofolate reductase [Clark 1984]
Protein in Clostridium ljungdahlii: studied in [Oeppinger 2021]
Names used in Clostridium ljungdahlii: Fdred:methylene-THF oxidoreductase [Oeppinger 2021]; methylene-tetrahydrofolate reductase [Oeppinger 2021]; MetVF-type methylenetetrahydrofolate reductase [Oeppinger 2021]; MetVF-type MTHFR [Oeppinger 2021]; MTHFR [Oeppinger 2021]

References:
[Clark 1984] Clark, J.E.; Ljungdahl, L.G. Purification and properties of 5,10-methylenetetrahydrofolate reductase, an iron-sulfur flavoprotein from Clostridium formicoaceticum (1984), J. Biol. Chem., 259, 10845-10849.
[Mock 2014] Mock, J.; Wang, S.; Huang, H.; Kahnt, J.; Thauer, R.K. Evidence for a hexaheteromeric methylenetetrahydrofolate reductase in Moorella thermoacetica (2014), J. Bacteriol., 196, 3303-3314 .
[Oeppinger 2021] Oeppinger, C.; Kremp, F.; Mueller, V. Is reduced ferredoxin the physiological electron donor for MetVF-type methylenetetrahydrofolate reductases in acetogenesis? a hypothesis (2021), Int. Microbiol., 25, 75-88 .